Type: protein
Organism: Homo sapiens

Curated causal relations that act on it:
1. AKT (protein family: AKT1, AKT2, AKT3) up-regulates [this protein] by phosphorylation at Thr60 (EYRRRRHtMDKDSRG).
  Evidence (PMID 16081417; Homo sapiens): Phosphorylation of [this protein] on thr-58 contributes to sgk1 activation. these data suggest that activation of sgk1 by [this protein] requires the catalytic activity of akt.
2. AKT1 (RAC-alpha serine/threonine-protein kinase) up-regulates [this protein] by phosphorylation at Thr60 (EYRRRRHtMDKDSRG).
  Evidence (PMID 16081417; Homo sapiens): Phosphorylation of [this protein] on thr-58 contributes to sgk1 activation. these data suggest that activation of sgk1 by [this protein] requires the catalytic activity of akt.
3. [this protein] ([this protein]) up-regulates the activity of [this protein] by phosphorylation at Ser382 (LKRASFAkSVIGTPE).
  Evidence (PMID 12374799; Homo sapiens): Activation of WNKs requires autophosphorylation of at least one serine residue, serine 382 in [this protein], within the WNK activation loop.
4. [this protein] ([this protein]) up-regulates [this protein] by phosphorylation at Ser382 (KRASFAKsVIGTPEF).
  Evidence (PMID 17190791; Homo sapiens): We finally establish that full-length [this protein], wnk2 and wnk3, but not wnk4, are capable of directly phosphorylating ser382 of [this protein] in vitro. This supports the notion that t-loop phosphorylation of wnk isoforms is controlled by trans-autophosphorylation.
  Evidence (PMID 18270262; Homo sapiens, HEK-293 cell, kidney): We demonstrate that [this protein] is rapidly activated and phosphorylated at multiple residues after exposure of cells to hyperosmotic conditions and that activation is mediated by the phosphorylation of its t-loop ser382 residue, possibly triggered by a transautophosphorylation reaction.
5. WNK2 (Serine/threonine-protein kinase WNK2) up-regulates the activity of [this protein] by phosphorylation at Ser382 (KRASFAKsVIGTPEF).
  Evidence (PMID 22032326; Homo sapiens): [this protein], which is activated in response to osmotic stress by phosphorylation of its T-loop residue (Ser382).   We found that wild-type WNK2 (Figure 8A) or WNK3 (Figure 8B) phosphorylated kinase-inactive [this protein] (1–667, D368A) at Ser382 in vitro.
6. WNK3 (Serine/threonine-protein kinase WNK3) up-regulates the activity of [this protein] by phosphorylation at Ser382 (KRASFAKsVIGTPEF).
  Evidence (PMID 22032326; Homo sapiens): We found that wild-type WNK2 (Figure 8A) or WNK3 (Figure 8B) phosphorylated kinase-inactive [this protein] (1–667, D368A) at Ser382 in vitro.
7. KLHL2 (Kelch-like protein 2) destabilizes [this protein] by binding.
  Evidence (PMID 23838290; Homo sapiens, HEK-293 cell): We found that KLHL2, as well as KLHL3, was co-immunoprecipitated with all four WNK isoforms. The direct interaction of KLHL2 with WNKs was confirmed on fluorescence correlation spectroscopy. Co-expression of KLHL2 and Cullin3 decreased the abundance of [this protein], WNK3 and WNK4 within HEK293T cells, and a significant increase of WNK4 ubiquitination by KLHL2 and Cullin3 was observed both in HEK293T cells and in an in vitro ubiquitination assay. These results suggest that KLHL2-Cullin3 also functions as an E3-ligase for WNK isoforms within the body.
8. KLHL3 (Kelch-like protein 3) destabilizes [this protein] by binding.
  Evidence (PMID 23387299; Homo sapiens, HeLa cell): CUL3 assembles with BTB proteins to form Cullin-RING E3 ubiquitin ligase complexes. To explore how a CUL3-KLHL3 complex might operate, we immunoprecipitated KLHL3 and found that it associated strongly with WNK isoforms and CUL3. These results suggest that the CUL3-KLHL3 E3 ligase complex regulates blood pressure via its ability to interact with and ubiquitylate WNK isoforms.
9. Cullin 3-RBX1-Skp1 (complex: RBX1, SKP1, CUL3) destabilizes [this protein] by polyubiquitination.
  Evidence (PMID 23838290; Homo sapiens, HEK-293 cell): We found that KLHL2, as well as KLHL3, was co-immunoprecipitated with all four WNK isoforms. The direct interaction of KLHL2 with WNKs was confirmed on fluorescence correlation spectroscopy. Co-expression of KLHL2 and Cullin3 decreased the abundance of [this protein], WNK3 and WNK4 within HEK293T cells, and a significant increase of WNK4 ubiquitination by KLHL2 and Cullin3 was observed both in HEK293T cells and in an in vitro ubiquitination assay. These results suggest that KLHL2-Cullin3 also functions as an E3-ligase for WNK isoforms within the body.
10. Cullin 3-RBX1-Skp1 (complex: RBX1, SKP1, CUL3) destabilizes [this protein] by ubiquitination.
  Evidence (PMID 23387299; Homo sapiens, HeLa cell): CUL3 assembles with BTB proteins to form Cullin-RING E3 ubiquitin ligase complexes. To explore how a CUL3-KLHL3 complex might operate, we immunoprecipitated KLHL3 and found that it associated strongly with WNK isoforms and CUL3. These results suggest that the CUL3-KLHL3 E3 ligase complex regulates blood pressure via its ability to interact with and ubiquitylate WNK isoforms.

Regulated entity: WNK1
Identifier: Q9H4A3
Protein name: Serine/threonine-protein kinase WNK1